Organism: Homo sapiens

Regulation collected from pathway and interaction resources:
1. FOXP3 (Forkhead box protein P3) regulates transcription of [this gene product] [HTRIdb; PMID 20554955]
2. Binding partners, no direction known: FXR2 [HPRD, InnateDB, SPIKE; PMID 16189514, 16713569]

Intercellular roles and location: intracellular

Target: LCMT1
Identifier: Q9UIC8
Protein name: Leucine carboxyl methyltransferase 1